Text mining of the figure suggests these Homo sapiens genes: EGFR, CTNNB1, MTOR

Caption: Schematic representation of decorin effects as an antiproliferative (left panel) and proliferative (right panel) molecule. In most cancer cells so far investigated, decorin causes a downregulation of EGFR and Met with consequent activation of p21 and caspase-3, which leads to apoptosis. Decorin also interferes with the non-canonical β-catenin pathway via the Met receptor. In normal cells such renal tubular epithelial cells, decorin evokes a pro-survival and proliferative response via the IGF-IR and downstream signaling. Please, refer to the text for additional information.
Paper: Proteoglycans in health and disease: Novel regulatory signaling mechanisms evoked by the small leucine-rich proteoglycans. Renato V. Iozzo, et al. FEBS J. ;277(19):3864-3875. PMC3000440, F1
Pathway figure: Decorin effects as an antiproliferative (left panel) and proliferative (right panel) molecule
